MNXR136626: rll_560

Reaction: PMF (MNXM01) [side 1] + PYRO (MNXM21415) [side 1] = PMF (MNXM01) [side 2] + PYRO (MNXM21415) [side 2]
Mass and charge balanced. Transport between compartments.
Compounds:
- PMF (MNXM01; mnx:PMF), H, charge 1, SMILES [H+]
- PYRO (MNXM21415; seedM:cpd16245)

The same reaction in each source database:
- ModelSEED rxn11340 (rll_560): H+ [outside] + PYRO [outside] = H+ [inside] + PYRO [inside]
